ANK2
Type: protein
Organism: Homo sapiens
Identifier: Q01484
Protein name: Ankyrin-2

Curated causal relations that act on it:
1. CHL1 (Neural cell adhesion molecule L1-like protein) up-regulates the quantity of ANK2 by relocalization.
  Evidence (PMID 7961622; Rattus norvegicus, central nervous system): Neurofascin, L1, NrCAM, NgCAM, and neuroglian are membrane-spanning cell adhesion molecules with conserved cytoplasmic domains that are believed to play important roles in development of the nervous system. This report presents biochemical evidence that the cytoplasmic domains of these molecules associate directly with ankyrins, a family of spectrin-binding proteins located on the cytoplasmic surface of specialized plasma membrane domains.
2. NFASC (Neurofascin) up-regulates the quantity of ANK2 by relocalization.
  Evidence (PMID 7961622; Rattus norvegicus, central nervous system): Neurofascin, L1, NrCAM, NgCAM, and neuroglian are membrane-spanning cell adhesion molecules with conserved cytoplasmic domains that are believed to play important roles in development of the nervous system. This report presents biochemical evidence that the cytoplasmic domains of these molecules associate directly with ankyrins, a family of spectrin-binding proteins located on the cytoplasmic surface of specialized plasma membrane domains.
3. NRCAM (Neuronal cell adhesion molecule) up-regulates the quantity of ANK2 by relocalization.
  Evidence (PMID 7961622; Rattus norvegicus, central nervous system): Neurofascin, L1, NrCAM, NgCAM, and neuroglian are membrane-spanning cell adhesion molecules with conserved cytoplasmic domains that are believed to play important roles in development of the nervous system. This report presents biochemical evidence that the cytoplasmic domains of these molecules associate directly with ankyrins, a family of spectrin-binding proteins located on the cytoplasmic surface of specialized plasma membrane domains.
4. OBSCN (Obscurin) up-regulates the quantity of ANK2 by relocalization.
  Evidence (PMID 19840192; Homo sapiens, cardiomyocyte cell line): Ankyrin-B is targeted to the M-line via its interaction with the C-terminal domain of the large sarcomeric protein obscurin. Obscurin is targeted to the M-line via its N-terminal interactions with myomesin and titin. This population of ankyrin-B recruits B56α, a regulatory subunit of protein phosphatase 2A, to the M-line where the phosphatase may regulate the phosphorylation status of contractile and signalling proteins.